skeletal muscle tissue development enabled by gmppb (D. rerio)
Organism: Danio rerio
Type: Gene Ontology causal activity model

Activities:
1. activity of gmppb [PMID 35006422]
   is causally upstream of or within skeletal muscle tissue development [PMID 35006422]
2. activity of gmppb [PMID 35006422]
   is causally upstream of or within neuron development [PMID 35006422]

Gene products: gmppb